Effect of sodium ferulate on caspase cascade apoptosis and IKK/NFKB pathways induced by TNF/TNF receptor
TNF/TNFR signal transduction pathway-mediated anti-apoptosis and anti-inflammatory effects of sodium ferulate on IL-1β-induced rat osteoarthritis chondrocytes in vitro. Jun Qin, et al. Arthritis Res Ther. 2012;14(6):R242-R242. PMC3674623, Figure 6

Effect of sodium ferulate on caspase cascade apoptosis and IKK/NF-κB pathways induced by TNF/TNF receptor. Combination of TNF and TNF receptor (TNFR) on the cell membrane will activate two downstream signal pathways. One is the caspase cascade apoptosis pathway, which recruits TNF receptor-associated death domain (TRADD), Fas-associated death domain protein (FADD) and death domain (DD) and forms death inducing signaling complex (DISC), the initiator caspases (caspase-8), and activates executioner caspases (caspase-3). Active executioner caspases cleave the death substrates, eventually resulting in apoptosis. The other is the inhibitor of NF-κB kinase (IKK)/NF-κB pathway, which activates the cytoplasmic IKK. Phosphorylated IKK (p-IKK) activates NF-κB inhibitor, alpha (IκBα) into the phosphorylation phase. Phosphorylated IκBα is then ubiquitinated and degraded by the proteasome and active NF-κB is released. NF-κB translocates to the nucleus, where it activates proinflammatory and pro-apoptotic gene production. In rat OA chondrocytes, sodium ferulate (SF) inhibited both the caspase cascade apoptosis pathway and the IKK/NF-κB pathway induced by combination of TNF/TNFR. COX-2, cyclooxygenase-2; NO, nitric oxide; PGE2, prostaglandin E2; TRAF, TNF receptor-associated factor.

Possible Homo sapiens genes, matched automatically to the figure's text: TRADD, FADD, TRAF2, SF, TNF
